Kinetic measurements of one enzymatic reaction
Saccharomyces cerevisiae: enzyme. Source: Can yeast glycolysis be understood in terms of in vitro kinetics of the constituent enzymes? Testing biochemistry (PMID 10951190).
  forward direction
Saccharomyces cerevisiae: enzyme. Source: Schemes of flux control in a model of Saccharomyces cerevisiae glycolysis (PMID 12180966).
  forward direction

Reaction: 4 ATP + 3 NAD+ + 2 Acetaldehyde <-> 4 ADP + 3 NADH + H+ + Succinate (SABIO-RK)
MetaNetX Reaction: MNXR173056